Relations of Homo sapiens NDUFB9 in Recon X, through Pathway Commons
The pairs below are inferred automatically from reactions and complexes. Any citations are for those, not for the pair itself.

NDUFB9 catalyses a step that follows the step catalysed by ABAT [PMID 2925663, 7721088, 8155713, 8269919, 8786138, 9417993 and 1 more]; ALDH1B1 [PMID 7180843, 10453733, 11047755, 19185523, 19185524]; ALDH2 [PMID 7180843, 10453733, 11047755, 19185523, 19185524]; ALDH3A2 [PMID 7180843, 10453733, 11047755, 19185523, 19185524]; ALDH7A1 [PMID 7180843, 10453733, 11047755, 19185523, 19185524]; ALDH9A1 [PMID 7180843, 10453733, 11047755, 19185523, 19185524]; CFAP410 [PMID 340460, 2115809, 2923620, 3338458, 7180843, 8401296 and 8 more]; COQ3 [PMID 1965190, 7180843, 7380842, 10777520, 11051212, 19185523 and 1 more]; ENTPD1 [PMID 3081514, 7180843, 19185523, 19185524]; ENTPD3 [PMID 3081514, 7180843, 19185523, 19185524]; ENTPD8 [PMID 3081514, 7180843, 19185523, 19185524]; LEFTY1 [PMID 3597357, 7180843, 9214289, 19185523, 19185524]; MARK1 [PMID 340460, 2115809, 2923620, 3338458, 7180843, 8401296 and 8 more]; PFKL [PMID 340460, 2115809, 2923620, 3338458, 7180843, 8401296 and 8 more]; PFKM [PMID 340460, 2115809, 2923620, 3338458, 7180843, 8401296 and 8 more]; PFKP [PMID 340460, 2115809, 2923620, 3338458, 7180843, 8401296 and 8 more]; PYCR1 [PMID 3597357, 7180843, 9214289, 19185523, 19185524]; PYCR2 [PMID 3597357, 7180843, 9214289, 19185523, 19185524]; PYCR3 [PMID 3597357, 7180843, 9214289, 19185523, 19185524]; VNN1 [PMID 7180843, 10453733, 11047755, 19185523, 19185524]; VNN2 [PMID 7180843, 10453733, 11047755, 19185523, 19185524]; VNN3P [PMID 7180843, 10453733, 11047755, 19185523, 19185524].
NDUFB9 catalyses a step that precedes the step catalysed by ABAT [PMID 2925663, 7721088, 8155713, 8269919, 8786138, 9417993 and 1 more]; ALDH1B1 [PMID 7180843, 10453733, 11047755, 19185523, 19185524]; ALDH2 [PMID 7180843, 10453733, 11047755, 19185523, 19185524]; ALDH3A2 [PMID 7180843, 10453733, 11047755, 19185523, 19185524]; ALDH7A1 [PMID 7180843, 10453733, 11047755, 19185523, 19185524]; ALDH9A1 [PMID 7180843, 10453733, 11047755, 19185523, 19185524]; CFAP410 [PMID 340460, 2115809, 2923620, 3338458, 7180843, 8401296 and 8 more]; ENTPD1 [PMID 3081514, 7180843, 19185523, 19185524]; ENTPD3 [PMID 3081514, 7180843, 19185523, 19185524]; ENTPD8 [PMID 3081514, 7180843, 19185523, 19185524]; LEFTY1 [PMID 3597357, 7180843, 9214289, 19185523, 19185524]; MARK1 [PMID 340460, 2115809, 2923620, 3338458, 7180843, 8401296 and 8 more]; PFKL [PMID 340460, 2115809, 2923620, 3338458, 7180843, 8401296 and 8 more]; PFKM [PMID 340460, 2115809, 2923620, 3338458, 7180843, 8401296 and 8 more]; PFKP [PMID 340460, 2115809, 2923620, 3338458, 7180843, 8401296 and 8 more]; PYCR1 [PMID 3597357, 7180843, 9214289, 19185523, 19185524]; PYCR2 [PMID 3597357, 7180843, 9214289, 19185523, 19185524]; PYCR3 [PMID 3597357, 7180843, 9214289, 19185523, 19185524]; VNN1 [PMID 7180843, 10453733, 11047755, 19185523, 19185524]; VNN2 [PMID 7180843, 10453733, 11047755, 19185523, 19185524]; VNN3P [PMID 7180843, 10453733, 11047755, 19185523, 19185524].
NDUFB9 controls consumption of 4-Aminobutanoate [PMID 2925663, 8155713, 8269919, 8786138, 9417993]; 4-ammoniobutanal [PMID 2925663, 8155713, 8269919, 8786138, 9417993]; coenzyme Q10 [PMID 7180843, 9878551, 11695836, 12231006, 12837546, 14741580 and 5 more].
NDUFB9 controls production of 4-Aminobutanoate [PMID 2925663, 8155713, 8269919, 8786138, 9417993]; 4-ammoniobutanal [PMID 2925663, 8155713, 8269919, 8786138, 9417993]; ubiquinol-10 [PMID 7180843, 19185523, 19185524].
NDUFB9 is in a complex with NDUFA1 [PMID 12611891, 14681455, 16756485, 16828051, 24344204, 30030361]; NDUFA10 [PMID 12611891, 14681455, 16756485, 16828051, 24344204, 30030361]; NDUFA11 [PMID 12611891, 14681455, 16756485, 16828051, 24344204, 30030361]; NDUFA12 [PMID 12611891, 14681455, 16756485, 16828051, 24344204, 30030361]; NDUFA13 [PMID 12611891, 14681455, 16756485, 16828051, 24344204, 30030361]; NDUFA2 [PMID 12611891, 14681455, 16756485, 16828051, 24344204, 30030361]; NDUFA3 [PMID 12611891, 14681455, 16756485, 16828051, 24344204, 30030361]; NDUFA4 [PMID 12611891, 15317750]; NDUFA5 [PMID 12611891, 14681455, 16756485, 16828051, 24344204, 30030361]; NDUFA6 [PMID 12611891, 14681455, 16756485, 16828051, 24344204, 30030361]; NDUFA7 [PMID 12611891, 14681455, 16756485, 16828051, 24344204, 30030361]; NDUFA8 [PMID 12611891, 14681455, 16756485, 16828051, 24344204, 30030361]; NDUFA9 [PMID 12611891, 14681455, 16756485, 16828051, 24344204, 30030361]; NDUFAB1 [PMID 12611891, 14681455, 15317750, 16756485, 16828051, 24344204 and 1 more]; NDUFB1 [PMID 12611891, 14681455, 15317750, 16756485, 16828051, 24344204 and 1 more]; NDUFB10 [PMID 12611891, 14681455, 15317750, 16756485, 16828051, 24344204 and 1 more]; NDUFB2 [PMID 12611891, 14681455, 15317750, 16756485, 16828051, 24344204 and 1 more]; NDUFB3 [PMID 12611891, 14681455, 15317750, 16756485, 16828051, 24344204 and 1 more]; NDUFB4 [PMID 12611891, 14681455, 15317750, 16756485, 16828051, 24344204 and 1 more]; NDUFB5 [PMID 12611891, 14681455, 15317750, 16756485, 16828051, 24344204 and 1 more]; NDUFB6 [PMID 12611891, 14681455, 15317750, 16756485, 16828051, 24344204 and 1 more]; NDUFB7 [PMID 12611891, 14681455, 15317750, 16756485, 16828051, 24344204 and 1 more]; NDUFB8 [PMID 12611891, 14681455, 15317750, 16756485, 16828051, 24344204 and 1 more]; NDUFC1 [PMID 12611891, 14681455, 16756485, 16828051, 24344204, 30030361]; NDUFC2 [PMID 12611891, 14681455, 15317750, 16756485, 16828051, 24344204 and 1 more].
NDUFB9 is in a complex with NDUFS1 [PMID 12611891, 14681455, 16756485, 16828051, 24344204, 30030361]; NDUFS2 [PMID 12611891, 14681455, 16756485, 16828051, 24344204, 30030361]; NDUFS3 [PMID 12611891, 14681455, 16756485, 16828051, 24344204, 30030361]; NDUFS4 [PMID 12611891, 14681455, 16756485, 16828051, 24344204, 30030361]; NDUFS5 [PMID 12611891, 14681455, 16756485, 16828051, 24344204, 30030361]; NDUFS6 [PMID 12611891, 14681455, 16756485, 16828051, 24344204, 30030361]; NDUFS7 [PMID 12611891, 14681455, 16756485, 16828051, 24344204, 30030361]; NDUFS8 [PMID 12611891, 14681455, 16756485, 16828051, 24344204, 30030361]; NDUFV1 [PMID 12611891, 14681455, 16756485, 16828051, 24344204, 30030361]; NDUFV2 [PMID 12611891, 14681455, 16756485, 16828051, 24344204, 30030361]; NDUFV3 [PMID 12611891, 14681455, 16756485, 16828051, 24344204, 30030361]; TUSC3.